Ortholog: Tymovirus coat protein
KEGG ortholog K26589
Symbol: CP

## Functional classification
- KEGG Orthology (KO) > Brite Hierarchies > Viral protein families > Viral proteins
- Viral proteins > +ssRNA viruses > Tymovirus

## References
- Jacob AN et al. Nucleotide sequence of the 3' terminal region of belladonna mottle virus-Iowa (renamed Physalis mottle virus) RNA and an analysis of the relationships of  tymoviral coat proteins. Arch Virol 123:367-77 (1992) PMID:1562236
